A biochemical reaction

[Equation]
ATP + 4-Hydroxybenzoate + CoA <=> AMP + Diphosphate + 4-Hydroxybenzoyl-CoA

[Compounds]
* ATP (C00002, C10H16N5O13P3)
* CoA (C00010, C21H36N7O16P3S)
* Diphosphate (C00013, H4P2O7)
* AMP (C00020, C10H14N5O7P)
* 4-Hydroxybenzoate (C00156, C7H6O3)
* 4-Hydroxybenzoyl-CoA (C02949, C28H40N7O18P3S)

[Substrate-product pairs]
* CoA / 4-Hydroxybenzoyl-CoA (RC00004)
* 4-Hydroxybenzoate / 4-Hydroxybenzoyl-CoA (RC00174)

[Pathways]
* Benzoate degradation (map00362)
* Aminobenzoate degradation (map00627)
* Metabolic pathways (map01100)
* Microbial metabolism in diverse environments (map01120)
* Degradation of aromatic compounds (map01220)

Name of this reaction: 4-hydroxybenzoate:CoA ligase (AMP-forming)
KEGG reaction R01300

[Enzymes]
* 4-hydroxybenzoate---CoA ligase (EC 6.2.1.27)

[Orthologs]
* 4-hydroxybenzoate-CoA ligase (hbaA, K04105)
* 3-hydroxybenzoate/4-hydroxybenzoate---CoA ligase (hcl, K20458)

[Cross-references]
* RHEA: 23119
